Reaction: 5-Methylthio-D-ribose 1-phosphate + 2-Fluoroadenine <-> Phosphate + 5'-Deoxy-5'-(methylthio)-2-fluoroadenosine (SABIO-RK)

Homo sapiens: S-methyl-5'-thioadenosine phosphorylase (EC 2.4.2.28), MTAP (Q13126). Source: Purification and characterization of 5'-deoxy-5'-methylthioadenosine (MTA) phosphorylase from human liver (PMID 1903946).
  2-Fluoroadenine + 5-Methylthio-D-ribose 1-phosphate => 5'-Deoxy-5'-(methylthio)-2-fluoroadenosine + Phosphate; tissue liver; pH 7, 37 °C; concentration(5-Methylthio-D-ribose 1-phosphate) 0.0004 M, Km(2-Fluoroadenine) 1.7e-05 ± 2.6e-06 M, concentration(unknown compound) 4.444e-08 to 1.778e-07 M s^-1